# DDR1 (discoidin domain receptor tyrosine kinase 1)

Organism: Homo sapiens
Source: PhosphoSitePlus regulatory sites

Modified sites with a known effect (10):
- Y484 phosphorylation: GPREPPPyQEPRPRG | function: activity, induced | note: phosphorylated in the N211QDDR1 mutant | PMID 24509848
- Y513 phosphorylation: LLLSNPAyRLLLATY | function: activity, induced; molecular association, regulation | protein binding: SHC1 (induced) | PMID 24509848; 27605668; 9659899
- Y520 phosphorylation: YRLLLATyARPPRGP | function: activity, induced | note: phosphorylated in the N211QDDR1 mutant | PMID 24509848
- Y569 phosphorylation: PQNSVPHyAEADIVT | function: enzymatic activity, induced | PMID 32839343
- Y586 phosphorylation: GVTGGNTyAVPALPP | function: enzymatic activity, induced | PMID 32839343
- Y703 phosphorylation: PLCMITDyMENGDLN | domain PK_Tyr_Ser-Thr | function: molecular association, regulation | protein binding: SHP-2 (induced) | note: required for the DDR1-mediated suppression of tyrosine phosphorylation of Stat1 and Stat3, cell migration, branching tubulogenesis | PMID 16611743
- Y740 phosphorylation: AQGPTISyPMLLHVA | domain PK_Tyr_Ser-Thr | function: molecular association, regulation | protein binding: SHP-2 (induced); NCK2 (induced) | PMID 16337946
- Y792 phosphorylation: FGMSRNLyAGDYYRV | domain PK_Tyr_Ser-Thr | function: activity, induced | process: carcinogenesis, induced; cell adhesion, induced; signaling pathway regulation | PMID 24509848; 31979355
- Y796 phosphorylation: RNLYAGDyYRVQGRA | domain PK_Tyr_Ser-Thr | function: activity, induced; molecular association, regulation | protein binding: SHP-2 (induced) | note: phosphorylated in the N211QDDR1 mutant; required for the DDR1-mediated suppression of tyrosine phosphorylation of Stat1 and Stat3, cell migration, branching tubulogenesis | PMID 16611743; 24509848
- Y797 phosphorylation: NLYAGDYyRVQGRAV | domain PK_Tyr_Ser-Thr | function: activity, induced | note: phosphorylated in the N211QDDR1 mutant | PMID 24509848

Protein type: EC 2.7.10.1; KINASE; Kinase, protein; Membrane protein, integral; Protein kinase, TK; Protein kinase, tyrosine (receptor)
UniProt: Q08345
